Reaction: H2O + N-Formyl-Met-Ala-O- <-> Formate + Met-Ala-O- (SABIO-RK)
MetaNetX Reaction: MNXR131991

Arabidopsis thaliana: peptide deformylase (EC 3.5.1.88), PDF1B (Q9FUZ2). Source: Distinctive features of the two classes of eukaryotic peptide deformylases (PMID 11733990).
  N-Formyl-Met-Ala-O- + H2O => Formate + Met-Ala-O-; cofactor Ni2+; rate law Michaelis-Menten; recombinant; pH 7.5, 37 °C; kcat 15 ± 3 s^-1, Km(N-Formyl-Met-Ala-O-) 0.0043 ± 0.0016 M
Arabidopsis thaliana: peptide deformylase (EC 3.5.1.88), PDF1A (Q9FV53). Source: Distinctive features of the two classes of eukaryotic peptide deformylases (PMID 11733990).
  H2O + N-Formyl-Met-Ala-O- => Formate + Met-Ala-O-; cofactor Zn2+; rate law Michaelis-Menten; recombinant; pH 7.5, 37 °C; Km(N-Formyl-Met-Ala-O-) 0.0007 ± 0.0002 M, kcat 33 ± 2 s^-1